NTHL1 (nth endonuclease III-like 1 (E. coli))
Signalling relations curated in SPIKE. Organism: Homo sapiens.

Member of: DNA glycosylases (family)
Upstream: CREB1 activates (+) NTHL1 by transcription regulation. CREB1 TF target genes [Sherman 2010, PMID 20864035]
Interacts with: RBL1 (Y2H) [PMID 17145710, 17353931]; ERCC5 (IP) [PMID 16713569]; GAPDHS (Y2H) [PMID 17145710, 17353931]; MRM3 (Y2H) [PMID 17145710, 17353931]; NUDT1 (Y2H) [PMID 17145710, 17353931]; MYH7 (Y2H) [PMID 17145710, 17353931]; MYH4 (IP) [PMID 17353931]